Regulated entity: MTM1
Type: protein
Organism: Homo sapiens
Identifier: Q13496
Protein name: Myotubularin

Curated causal relations that act on it:
- TFEB (Transcription factor EB) increases the expression of MTM1 by transcriptional regulation (indirect).
  Evidence (PMID 30145926): Inhibition of DNM or dynein-mediated endocytic trafficking for up to 1 h resulted in translocation of TFEB-GFP to the nucleus in P8B11-HeLa cells (Figure 5(a-c) and a correlated increase in transcription of TFEB-target genes, including MAP1LC3/LC3, SQSTM1, MCOLN1, CTSB, CTSF, and TFEB